Drug: Talinexomer (USAN/INN)
KEGG drug D10992

[Properties]
* Formula: (C15H20O6. C3H4O2)x

[Comment]
* Management of fluid and electrolytes in patients with heart failure and volume overload states

[Cross-references]
* CAS: 51838-34-7
* PubChem: 342581832
